EBP2 (SGD:S000001655)
GO-CAM causal activity model. Organism: Saccharomyces cerevisiae S288C.

Annotated activities:
- EBP2 has mRNA binding [PMID 23222640]
- EBP2 acts in nuclear division [PMID 15515129]
- EBP2 acts in rRNA processing [PMID 10849420]
Other statements:
- EBP2 (located in nuclear periphery) [PMID 21822217]
- EBP2 (located in nucleolus) [PMID 10849420]
- EBP2 (part of preribosome, large subunit precursor) [PMID 17443350]